Pathway figure: Schematic diagram of the mechanism of THs regulating gallstone formation in vivoFXR/RXR heterodimers which mediate phosphatidylcholine and bile salt transporters (ABC-B4 and ABC-B11) are down-regulated by THs
Paper: Thyroid dysfunction, either hyper or hypothyroidism, promotes gallstone formation by different mechanisms . Yong Wang, et al. J Zhejiang Univ Sci B. 2016 Jul;17(7):515-525. PMC4940627, F6
Automatic matches of the figure's words to Homo sapiens gene names (unchecked): LDLR, ABCB4, ABCB11, ABCG5, ABCG8, PC

Caption: Schematic diagram of the mechanism of THs regulating gallstone formation in vivoFXR/RXR heterodimers which mediate phosphatidylcholine and bile salt transporters (ABC-B4 and ABC-B11) are down-regulated by THs. THs up-regulate LXR/RXR heterodimers thus affecting sterol efflux transporters (ABC-G5/G8). CYP7α1 (the limiting enzyme of bile acid synthesis pathway) is mediated indirectly by THs through up-regulation of LXR/RXR and down-regulation of FXR/RXR heterodimers. THs correspond to a decrease in the serum cholesterol level and down-regulation of hepatic LDLR (low-density lipoprotein receptors). Chol, cholesterol; PC, phosphatidylcholine; solid line, up-regulation; dashed line, down-regulation
